Complex: 4E-T-DDX6-CNOT1 complex
Species: Homo sapiens
Database: CORUM
Functions: negative regulation of translation; regulation of deadenylation-independent decapping of nuclear-transcribed mRNA
Purification: x-ray crystallography
Reference: PMID 26489469

Subunits (3):
- DDX6 (DEAD-box helicase 6): Probable ATP-dependent RNA helicase DDX6
- EIF4ENIF1 (eukaryotic translation initiation factor 4E nuclear import factor 1): Eukaryotic translation initiation factor 4E transporter
- CNOT1 (CCR4-NOT transcription complex subunit 1): CCR4-NOT transcription complex subunit 1
